Reaction: (R)-linalool + NADP(+) = H(+) + NADPH + Phellandral
Mass and charge balanced.
Compounds:
- (R)-linalool (MNXM1106989; chebi:28), C10H18O, charge 0, SMILES C=C[C@](C)(O)CCC=C(C)C
- NADP(+) (MNXM5; chebi:58349), C21H25N7O17P3, charge -3, SMILES NC(=O)C1=CC=C[N+]([C@@H]2O[C@H](COP(=O)([O-])OP(=O)([O-])OC[C@H]3O[C@@H](N4C=NC5=C4N=CN=C5N)[C@H](OP(=O)([O-])[O-])[C@@H]3O)[C@@H](O)[C@H]2O)=C1
- H(+) (MNXM1; mnx:PROTON), H, charge 1, SMILES [H+]
- NADPH (MNXM738702; chebi:57783), C21H26N7O17P3, charge -4, SMILES NC(=O)C1=CN([C@@H]2O[C@H](COP(=O)([O-])OP(=O)([O-])OC[C@H]3O[C@@H](N4C=NC5=C4N=CN=C5N)[C@H](OP(=O)([O-])[O-])[C@@H]3O)[C@@H](O)[C@H]2O)C=CC1
- Phellandral (MNXM74856; chebi:167401), C10H16O, charge 0, SMILES CC(C)C1CC=C(C=O)CC1

The same reaction in each source database:
- ModelSEED: NADP + (-)-Linalool = NADPH + H+ + 4-isopropylcyclohexenecarbaldehyde

Names: alcohol dehydrogenase [NAD(P)+]; ALCOHOL-DEHYDROGENASE-NADP+-RXN.c.metaexp.CPD-12467_CPD-8996_NADP_NADPH; alcohol dehydrogenase [NAD(P)]; alcohol:NAD(P)+ oxidoreductase; aldehyde reductase (NADPH/NADH); retinal reductase; alcohol dehydrogenase [NAD(P)(+)]
EC numbers: 1.1.1.71 (alcohol dehydrogenase [NAD(P)(+)])
Source identifiers: ModelSEED rxn35908
MetaNetX MNXR181244
